OR4A8 (Homo sapiens): relations recorded in Comparative Toxicogenomics Database

OR4A8 is affected by 2-palmitoylglycerol [PMID 37199045].